EC 2.1.1.179: 16S rRNA (guanine1405-N7)-methyltransferase (BRENDA) (part 2 of 2)
Reaction: S-adenosyl-L-methionine + guanine1405 in 16S rRNA = S-adenosyl-L-homocysteine + N7-methylguanine1405 in 16S rRNA

Crystal structure:
- in complex with S-adenosylhomocysteine. An N-terminal domain surface within RmtC, comprising basic residues from both the N1 and N2 subdomains, directly contributes to 30S-binding affinity. Additional residues lining a contiguous adjacent surface on the C-terminal domain are critical for 16S rRNA modification but do not directly contribute to the binding affinity; Proteus mirabilis [Nosrati 2019]
- purified Sgm is complexed with 5 mM of the cofactors S-adenosylmethionine/S-adenosylhomocysteine. Crystallization trials are carried out at room temperature by hanging-drop vapor-diffusion method, structure of Sgm in complex with cofactors S-adenosylmethionine and S-adenosylhomocysteine is determined at 2.0 A and 2.1 A resolution, respectively; Micromonospora zionensis [Husain 2010]
- RmtB containing S-adenosyl-L-homocysteine in the active site; Escherichia coli [Schmitt 2009]

Cloning:
- cloned in Streptomyces lividans. The sgm gene is expressed in Micromonospora melanosporea, where its own promoter is active, and also in Escherichia coli under the control of the lacZ promoter; Micromonospora zionensis [Kojic 1992]
- cloning of the sgm gene into pET-25b (+) vector with the addition of N-terminal non-cleavable His6 tag, as well as alanine mutagenesis of residues D156, D182 and R108. The constructs are co-transformed along with pGroESL into the strain BL21 (DE3) of Escherichia coli for protein expression; Micromonospora zionensis [Husain 2010]
- expressed in Escherichia coli BL21(DE3) cells; Escherichia coli [Correa 2015]
- expression in Escherichia coli; Micromonospora zionensis [Maravic Vlahovicek 2008, Savic 2008]
- expression in Escherichia coli, Bacillus subtilis or Staphylococcus aureus; Proteus mirabilis [Wachino 2010]
- gene armA, recombinant expression in Escherichia coli strain MC338; Escherichia coli [Obranic 2024]
- gene fmrO, phylogenetic analysis, sequence comparisons; Micromonospora olivasterospora [Wachino 2012]
- gene grmA, phylogenetic analysis, sequence comparisons; Micromonospora echinospora [Wachino 2012]
- gene grmB, phylogenetic analysis, sequence comparisons; Micromonospora rosea [Wachino 2012]
- gene kmr, phylogenetic analysis, sequence comparisons; Streptomyces kanamyceticus [Wachino 2012]
- gene nbrB, phylogenetic analysis, sequence comparisons; Streptoalloteichus hindustanus [Wachino 2012]
- gene rmtA, phylogenetic analysis, sequence comparisons; Pseudomonas aeruginosa [Wachino 2012]
- gene rmtB, phylogenetic analysis, sequence comparisons; Serratia marcescens [Wachino 2012]
- gene rmtB, recombinant expression in Escherichia coli strain MC338; Escherichia coli [Obranic 2024]
- gene rmtC, expression of wild-type enzyme in Escherichi coli Top10 cells; Escherichia coli [Gutierrez 2012]
- gene rmtC, phylogenetic analysis, sequence comparisons; Proteus mirabilis [Wachino 2012]
- gene rmtC, recombinant expression in Escherichia coli strain MC338; Proteus mirabilis [Obranic 2024]
- gene rmtD, recombinant expression in Escherichia coli strain MC338; Escherichia coli [Obranic 2024]
- gene rmtD2, phylogenetic analysis, sequence comparisons; Citrobacter freundii [Wachino 2012]
- gene rmtF encoded on a non-self-transferable plasmid pIP849, cotranscribed with the upstream aac(6')-Ib gene, DNA and amino acid sequence determination, analysis, and comparisons, overview. Genetic structure and phylogenetic tree; Klebsiella pneumoniae [Galimand 2012]
- gene sgm, phylogenetic analysis, sequence comparisons; Micromonospora zionensis [Wachino 2012]
- gene sgm, recombinant expression in Escherichia coli strain MC338; Micromonospora zionensis [Obranic 2024]
- gene smr1, phylogenetic analysis, sequence comparisons; Micromonospora inyonensis [Wachino 2012]
- introduction of a recombinant version of the Sgm methyltransferase gene from Micromonospora zionensis into an Escherichia coli strain that has a full complement of housekeeping methyltransferases. Analyses of the 16S rRNA shows that the m5C1407-specific housekeeping methyltransferase RsmF (YebU) is outcompeted by Sgm as the resistance methyltransferase gains access to its own m7G1405 target on the 30S ribosomal subunit. A single amino acid change in Sgm, which lowers the level of conferred resistance, reduces the ability of Sgm to interfere with RsmF methylation on the 30S subunit; Micromonospora zionensis [Cubrilo 2009]
- phylogenetic analysis, sequence comparisons; Pseudomonas aeruginosa [Wachino 2012]
- sgm is cloned into a yeast expression vector to test whether the prokaryotic methylases can modify the 18S rRNA A-site and thus confer resistance to the aminoglycoside antibiotic G-418. Sgm does not provide resistant phenotypes to yeast cells. Despite all similarities in the antibiotic binding site, methylation by Sgm does not occur in yeast, suggesting that the recognition site for these methylases could be different in 30S and 40S subunits; Micromonospora zionensis [Tomic 2008]

Purification:
- Ni2+ affinity column chromatography and Superdex 75 gel filtration; Escherichia coli [Correa 2015]

Application:
- drug development (development of potent agents against 16S-RMTase producers as targets for treatment of multidrug resistant bacteria); Micromonospora zionensis, Micromonospora echinospora, Proteus mirabilis, Micromonospora inyonensis, Streptoalloteichus hindustanus, Streptomyces kanamyceticus, Serratia marcescens, Pseudomonas aeruginosa, Citrobacter freundii, Micromonospora olivasterospora, Micromonospora rosea [Wachino 2012]

Names used:
- 16S rRNA (guanine(1405)-N(7))-methyltransferase (SwissProt); Proteus mirabilis, Micromonospora zionensis [Obranic 2024]
- 16S rRNA (guanine(1405)-N(7))-methyltransferase (UniProt); Escherichia coli [Obranic 2024]
- 16S rRNA (m7G1405) methyltransferase; Escherichia coli, Micromonospora zionensis [Correa 2015]
- 16S rRNA methyltransferase; Micromonospora zionensis, Micromonospora echinospora, Proteus mirabilis, Micromonospora inyonensis, Streptoalloteichus hindustanus, Streptomyces kanamyceticus, Serratia marcescens, Pseudomonas aeruginosa, Citrobacter freundii, Micromonospora olivasterospora, Micromonospora rosea [Wachino 2012]
- 16S rRNA N7 G1405 methyltransferase; Klebsiella pneumoniae [Galimand 2012]
- 16S-RMTase; Micromonospora zionensis, Micromonospora echinospora, Proteus mirabilis, Micromonospora inyonensis, Streptoalloteichus hindustanus, Streptomyces kanamyceticus, Serratia marcescens, Pseudomonas aeruginosa, Citrobacter freundii, Micromonospora olivasterospora, Micromonospora rosea [Wachino 2012]
- Arm methyltransferase; Escherichia coli, Proteus mirabilis [Obranic 2024]
- ArmA; plasmid pAT780, Escherichia coli [Liou 2006, Obranic 2024]
- FmrO; Micromonospora olivasterospora [Wachino 2012]
- G1405 methyltransferase ArmA; Escherichia coli [Lioy 2014]
- GrmA; Micromonospora echinospora [Savic 2009, Wachino 2012]
- GrmB; Micromonospora rosea [Wachino 2012]
- Kmr; Streptomyces kanamyceticus [Wachino 2012]
- Krm; Frankia sp. [Savic 2009]
- M7G1405 MTase; Micromonospora zionensis [Maravic Vlahovicek 2008]
- methyltransferase RmtC; Escherichia coli [Gutierrez 2012]
- methyltransferase Sgm; Micromonospora zionensis [Maravic Vlahovicek 2008]
- N7-G1405 16S-RMTase; Micromonospora zionensis, Micromonospora echinospora, Proteus mirabilis, Micromonospora inyonensis, Streptoalloteichus hindustanus, Streptomyces kanamyceticus, Serratia marcescens, Pseudomonas aeruginosa, Citrobacter freundii, Micromonospora olivasterospora, Micromonospora rosea [Wachino 2012]
- NbrB; Streptoalloteichus hindustanus [Wachino 2012]
- RmtA; Pseudomonas aeruginosa [Wachino 2012]
- RmtB; plasmid pIP1206, Escherichia coli, Serratia marcescens [Périchon 2007, Schmitt 2009, Wachino 2012, Obranic 2024]
- RmtC; Proteus mirabilis, Escherichia coli [Wachino 2010, Gutierrez 2012, Wachino 2012, Nosrati 2019, Obranic 2024]
- RmtD; Pseudomonas aeruginosa, Escherichia coli [Wachino 2012, Correa 2015, Gutierrez 2013, Obranic 2024]
- RmtD1; Escherichia coli [Obranic 2024]
- RmtD2; Citrobacter freundii, Escherichia coli [Wachino 2012, Correa 2015]
- RmtF; Klebsiella pneumoniae [Galimand 2012]
- RmtF (RmtF protein has 25 to 46% identity with members of the N7 G1405 family of aminoglycoside resistance 16S rRNA methyltransferases); Klebsiella pneumoniae [Galimand 2012]
- RmtG; Escherichia coli [Correa 2015]
- sgm; Micromonospora zionensis [Kojic 1996, Savic 2009, Husain 2010, Tomic 2008, Wachino 2012, Correa 2015, Obranic 2024]
- Sgm methyltransferase; Micromonospora zionensis [Cubrilo 2009, Obranic 2024]
- Sgm MTase; Micromonospora zionensis [Maravic Vlahovicek 2008]
- sisomicin-gentamicin methylase; Micromonospora zionensis [Savic 2009]
- sisomicin-gentamicin methyltransferase; Micromonospora zionensis [Husain 2010]
- sisomicin-gentamicin resistance methylase; Micromonospora zionensis [Kojic 1996]
- Smr1; Micromonospora inyonensis [Wachino 2012]

References:
[Maravic Vlahovicek 2008] Maravic Vlahovicek, G.; Cubrilo, S.; Tkaczuk, K.L.; Bujnicki, J.M. Modeling and experimental analyses reveal a two-domain structure and amino acids important for the activity of aminoglycoside resistance methyltransferase Sgm (2008), Biochim. Biophys. Acta, 1784, 582-590.
[Kojic 1992] Kojic, M.; Topisirovic, L.; Vasiljevic, B. Cloning and characterization of an aminoglycoside resistance determinant from Micromonospora zionensis (1992), J. Bacteriol., 174, 7868-7872.
[Kojic 1996] Kojic, M.; Topisirovic, L.; Vasiljevic, B. Translational autoregulation of the sgm gene from Micromonospora zionensis (1996), J. Bacteriol., 178, 5493-5498.
[Savic 2008] Savic, M.; Ilic-Tomic, T.; Macmaster, R.; Vasiljevic, B.; Conn, G.L. Critical residues for cofactor binding and catalytic activity in the aminoglycoside resistance methyltransferase Sgm (2008), J. Bacteriol., 190, 5855-5861.
[Savic 2009] Savic, M.; Lovric, J.; Tomic, T.I.; Vasiljevic, B.; Conn, G.L. Determination of the target nucleosides for members of two families of 16S rRNA methyltransferases that confer resistance to partially overlapping groups of aminoglycoside antibiotics (2009), Nucleic Acids Res., 37, 5420-5431.
[Husain 2010] Husain, N.; Tkaczuk, K.L.; Tulsidas, S.R.; Kaminska, K.H.; Cubrilo, S.; Maravic-Vlahovicek, G.; Bujnicki, J.M.; Sivaraman, J. Structural basis for the methylation of G1405 in 16S rRNA by aminoglycoside resistance methyltransferase Sgm from an antibiotic producer: a diversity of active sites in m7G methyltransferases (2010), Nucleic Acids Res., 38, 4120-4132.
[Tomic 2008] Tomic, T.I.; Moric, I.; Conn, G.L.; Vasiljevic, B. Aminoglycoside resistance genes sgm and kgmB protect bacterial but not yeast small ribosomal subunits in vitro despite high conservation of the rRNA A-site (2008), Res. Microbiol., 159, 658-662.
[Cubrilo 2009] Cubrilo, S.; Babic, F.; Douthwaite, S.; Maravic Vlahovicek, G. The aminoglycoside resistance methyltransferase Sgm impedes RsmF methylation at an adjacent rRNA nucleotide in the ribosomal A site (2009), RNA, 15, 1492-1497.
[Périchon 2007] Périchon, B.; Courvalin, P.; Galimand, M. Transferable resistance to aminoglycosides by methylation of G1405 in 16S rRNA and to hydrophilic fluoroquinolones by QepA-mediated efflux in Escherichia coli (2007), Antimicrob. Agents Chemother., 51, 2464-2469.
[Wachino 2010] Wachino, J.; Shibayama, K.; Kimura, K.; Yamane, K.; Suzuki, S.; Arakawa, Y. RmtC introduces G1405 methylation in 16S rRNA and confers high-level aminoglycoside resistance on Gram-positive microorganisms (2010), FEMS Microbiol. Lett., 311, 56-60.
[Liou 2006] Liou, G.F.; Yoshizawa, S.; Courvalin, P.; Galimand, M. Aminoglycoside resistance by ArmA-mediated ribosomal 16S methylation in human bacterial pathogens (2006), J. Mol. Biol., 359, 358-364.
[Schmitt 2009] Schmitt, E.; Galimand, M.; Panvert, M.; Courvalin, P.; Mechulam, Y. Structural bases for 16 S rRNA methylation catalyzed by ArmA and RmtB methyltransferases (2009), J. Mol. Biol., 388, 570-582.
[Gutierrez 2012] Gutierrez, B.; Escudero, J.A.; San Millan, A.; Hidalgo, L.; Carrilero, L.; Ovejero, C.M.; Santos-Lopez, A.; Thomas-Lopez, D.; Gonzalez-Zorn, B. Fitness cost and interference of Arm/Rmt aminoglycoside resistance with the RsmF housekeeping methyltransferases (2012), Antimicrob. Agents Chemother., 56, 2335-2341.
[Galimand 2012] Galimand, M.; Courvalin, P.; Lambert, T. RmtF, a new member of the aminoglycoside resistance 16S rRNA N7 G1405 methyltransferase family (2012), Antimicrob. Agents Chemother., 56, 3960-3962.
[Wachino 2012] Wachino, J.; Arakawa, Y. Exogenously acquired 16S rRNA methyltransferases found in aminoglycoside-resistant pathogenic Gram-negative bacteria: an update (2012), Drug Resist. Updat., 15, 133-148.
[Correa 2015] Correa, L.L.; Witek, M.A.; Zelinskaya, N.; Picao, R.C.; Conn, G.L. Heterologous expression and functional characterization of the exogenously acquired aminoglycoside resistance methyltransferases RmtD, RmtD2, and RmtG (2015), Antimicrob. Agents Chemother., 60, 699-702.
[Gutierrez 2013] Gutierrez, B.; Douthwaite, S.; Gonzalez-Zorn, B. Indigenous and acquired modifications in the aminoglycoside binding sites of Pseudomonas aeruginosa rRNAs (2013), RNA Biol., 10, 1324-1332.
[Lioy 2014] Lioy, V.S.; Goussard, S.; Guerineau, V.; Yoon, E.J.; Courvalin, P.; Galimand, M.; Grillot-Courvalin, C. Aminoglycoside resistance 16S rRNA methyltransferases block endogenous methylation, affect translation efficiency and fitness of the host (2014), RNA, 20, 382-391.
[Nosrati 2019] Nosrati, M.; Dey, D.; Mehrani, A.; Strassler, S.E.; Zelinskaya, N.; Hoffer, E.D.; Stagg, S.M.; Dunham, C.M.; Conn, G.L. Functionally critical residues in the aminoglycoside resistance-associated methyltransferase RmtC play distinct roles in 30S substrate recognition (2019), J. Biol. Chem., 294, 17642-17653 .
[Obranic 2024] Obranic, S.; Babic, F.; Mocibob, M.; Maravic-Vlahovicek, G. Ribosomal A site binding pattern differs between Arm methyltransferases from clinical pathogens and a natural producer of aminoglycosides (2024), Int. J. Biol. Macromol., 282, 137015.